Regulon: Bcep18194_B0628 regulon
Species: Burkholderia cepacia AMMD
Database: RegPrecise 3
Regulator family: GntR/Others
Regulator locus tag: Bamb_4443
Regulog: Bcep18194_B0628 - Burkholderia
Regulator type: Transcription factor
Size: 9 genes in 1 operons
Method: comparative genomics reconstruction; positions are relative to the first gene's start codon

Regulated operons:
- Bamb_4451-mhpD-COG4948-Bamb_4448-Bamb_4447-Bamb_4446-Bamb_4445-Bamb_4444-Bamb_4443. Site: ATTGGTTGGACCTTT at -67 (score 5.3). Genes: Bamb_4451: 2-keto-3-deoxy-L-fuconate dehydrogenase; mhpD (Bamb_4450): 2,4-diketo-3-deoxy-L-fuconate hydrolase; COG4948 (Bamb_4449): L-fuconate dehydratase (EC 4.2.1.68); Bamb_4448: 2-keto-3-deoxy-L-fuconate dehydrogenase; Bamb_4447: Possible fucose ABC transporter, ATP-binding component; Bamb_4446: Possible fucose ABC transporter, permease component; Bamb_4445: Possible fucose ABC transporter, substrate-binding component; Bamb_4444: L-fuconolactone hydrolase; Bamb_4443: Transcriptional regulator, GntR family.
